Relations of Homo sapiens SLC43A2 in Recon X, through Pathway Commons
The pairs below are inferred automatically from reactions and complexes. Any citations are for those, not for the pair itself.

SLC43A2 catalyses a step that follows the step catalysed by ABCA1 [PMID 200, 10574970, 11827462, 12930836, 14624363, 14770309 and 3 more]; ACE2 [PMID 10969042, 11384769, 11815627, 11827462, 12930836, 14624363 and 1 more]; ACY1 [PMID 9518469, 12930836, 14624363, 15659399]; AMT [PMID 6137189, 14624363, 15659399]; ANPEP [PMID 6126478, 12675513, 14624363, 15659399]; ATG9B [PMID 14624363, 15659399, 18042542]; BCAT1 [PMID 6933702, 9165094, 12930836, 14624363, 15659399]; BHMT [PMID 9281325, 12930836, 14624363, 15659399]; BHMT2 [PMID 9281325, 12930836, 14624363, 15659399]; CNDP2 [PMID 964683, 4074331, 12930836, 14624363, 15659399]; CPA1 [PMID 1309362, 1800960, 12930836, 14624363, 15659399]; CPA2 [PMID 1309362, 1800960, 12930836, 14624363, 15659399]; CPA6 [PMID 1309362, 1800960, 12930836, 14624363, 15659399]; CTH [PMID 10727430, 14624363, 15189131, 15659399]; DPEP1 [PMID 964683, 4074331, 12930836, 14624363, 15659399]; FASN [PMID 911815, 11004451, 11078698, 11311135, 11742806, 12930836 and 3 more]; GOT1 [PMID 7113743, 11827462, 14624363, 15189131, 15659399]; HACD1 [PMID 8602861, 8661012, 10395894, 10721716, 11827462, 12930836 and 3 more]; HACD2 [PMID 8602861, 8661012, 10395894, 10721716, 11827462, 12930836 and 3 more]; LAP3 [PMID 1908238, 1931152, 6126478, 12675513, 12930836, 14624363 and 1 more]; MTR [PMID 8968736, 9013615, 12930836, 14624363, 15659399]; NOS3 [PMID 14624363, 15659399, 18042542]; OGDH [PMID 3298976, 4074362, 11827462, 14624363, 15659399]; OGDHL [PMID 3298976, 4074362, 11827462, 14624363, 15659399]; OXSM [PMID 911815, 11004451, 11078698, 11311135, 11742806, 12930836 and 3 more].
SLC43A2 catalyses a step that follows the step catalysed by SLC1A4 [PMID 14530974, 14624363, 15659399]; SLC1A5 [PMID 14530974, 14624363, 15659399]; SLC22A5 [PMID 10747860, 10891391, 10930503, 11325958, 12930836, 14624363 and 1 more]; SLC38A1 [PMID 1348489, 1376926, 7534987, 8954799, 10391915, 10747860 and 13 more]; SLC38A2 [PMID 1348489, 7534987, 8954799, 10747860, 10891391, 10930503 and 11 more]; SLC38A4 [PMID 1348489, 1376926, 7534987, 8954799, 10391915, 10747860 and 13 more]; SLC38A5 [PMID 12845534, 14624363, 15659399, 18195088]; SLC3A1 [PMID 10958334, 11546643, 12930836, 14624363, 15659399, 18195088 and 1 more]; SLC3A2 [PMID 200, 1348489, 1376926, 7534987, 8954799, 10391915 and 20 more]; SLC6A14 [PMID 1348489, 1376926, 7534987, 8954799, 10391915, 10747860 and 16 more]; SLC7A1 [PMID 1348489, 1376926, 7534987, 8954799, 10391915, 10747860 and 13 more]; SLC7A10 [PMID 10734121, 10863037, 14624363, 14770310, 15659399]; SLC7A2 [PMID 1348489, 1376926, 7534987, 8954799, 10391915, 10747860 and 13 more]; SLC7A3 [PMID 1348489, 1376926, 7534987, 8954799, 10391915, 10747860 and 13 more]; SLC7A5 [PMID 11827462, 12634921, 12930836, 14624363, 14770309, 14770310 and 2 more]; SLC7A6 [PMID 11546643, 11827462, 12930836, 14624363, 14770309, 14770310 and 2 more]; SLC7A7 [PMID 11546643, 11827462, 12930836, 14624363, 15659399, 18195088]; SLC7A8 [PMID 200, 10574970, 10734121, 10863037, 11827462, 12930836 and 5 more]; SLC7A9 [PMID 10958334, 11546643, 12930836, 14624363, 15659399, 18195088 and 1 more]; TPSAB1 [PMID 1800960, 12930836, 14624363, 15659399]; TPSB2 [PMID 1800960, 12930836, 14624363, 15659399]; TPSD1 [PMID 1800960, 12930836, 14624363, 15659399].
SLC43A2 catalyses a step that precedes the step catalysed by ABCA1 [PMID 200, 10574970, 11827462, 12930836, 14624363, 14770309 and 3 more]; ACE2 [PMID 10969042, 11384769, 11815627, 11827462, 12930836, 14624363 and 1 more]; ACY1 [PMID 9518469, 12930836, 14624363, 15659399]; ATG9B [PMID 14624363, 15659399, 18042542]; BCAT1 [PMID 6933702, 9165094, 12930836, 14624363, 15659399]; CDO1 [PMID 14514920, 14624363, 15659399]; CNDP2 [PMID 964683, 4074331, 12930836, 14624363, 15659399]; CPA1 [PMID 1309362, 1800960, 12930836, 14624363, 15659399]; CPA2 [PMID 1309362, 1800960, 12930836, 14624363, 15659399]; CPA6 [PMID 1309362, 1800960, 12930836, 14624363, 15659399]; DPEP1 [PMID 964683, 4074331, 12930836, 14624363, 15659399]; GCLC [PMID 14624363, 15659399]; GCLM [PMID 14624363, 15659399]; GOT1 [PMID 7113743, 11827462, 14624363, 15189131, 15659399]; LAP3 [PMID 1908238, 1931152, 12930836, 14624363, 15659399]; MAT1A [PMID 12930836, 14624363, 15659399]; MAT2A [PMID 12930836, 14624363, 15659399]; MAT2B [PMID 12930836, 14624363, 15659399]; NOS3 [PMID 14624363, 15659399, 18042542]; OGDH [PMID 3298976, 4074362, 11827462, 14624363, 15659399]; OGDHL [PMID 3298976, 4074362, 11827462, 14624363, 15659399]; PAH [PMID 9450897, 10727395, 11827462, 14624363, 15659399]; PPCS [PMID 14624363, 15659399]; RPL36A [PMID 11923312, 12906824, 14624363, 15659399, 15893380]; SLC1A4 [PMID 14530974, 14624363, 15659399].
SLC43A2 catalyses a step that precedes the step catalysed by SLC1A5 [PMID 14530974, 14624363, 15659399]; SLC22A5 [PMID 10747860, 10891391, 10930503, 11325958, 12930836, 14624363 and 1 more]; SLC38A1 [PMID 1348489, 1376926, 7534987, 8954799, 10391915, 10747860 and 13 more]; SLC38A2 [PMID 1348489, 7534987, 8954799, 10747860, 10891391, 10930503 and 11 more]; SLC38A4 [PMID 1348489, 1376926, 7534987, 8954799, 10391915, 10747860 and 13 more]; SLC38A5 [PMID 12845534, 14624363, 15659399, 18195088]; SLC3A1 [PMID 10958334, 11546643, 12930836, 14624363, 15659399, 18195088 and 1 more]; SLC3A2 [PMID 200, 1348489, 1376926, 7534987, 8954799, 10391915 and 20 more]; SLC6A14 [PMID 1348489, 1376926, 7534987, 8954799, 10391915, 10747860 and 16 more]; SLC7A1 [PMID 1348489, 1376926, 7534987, 8954799, 10391915, 10747860 and 13 more]; SLC7A10 [PMID 10734121, 10863037, 14624363, 14770310, 15659399]; SLC7A2 [PMID 1348489, 1376926, 7534987, 8954799, 10391915, 10747860 and 13 more]; SLC7A3 [PMID 1348489, 1376926, 7534987, 8954799, 10391915, 10747860 and 13 more]; SLC7A5 [PMID 11827462, 12634921, 12930836, 14624363, 14770309, 14770310 and 2 more]; SLC7A6 [PMID 11546643, 11827462, 12930836, 14624363, 14770309, 14770310 and 2 more]; SLC7A7 [PMID 11546643, 11827462, 12930836, 14624363, 15659399, 18195088]; SLC7A8 [PMID 200, 10574970, 10734121, 10863037, 11827462, 12930836 and 5 more]; SLC7A9 [PMID 10958334, 11546643, 12930836, 14624363, 15659399, 18195088 and 1 more]; TPSAB1 [PMID 1800960, 12930836, 14624363, 15659399]; TPSB2 [PMID 1800960, 12930836, 14624363, 15659399]; TPSD1 [PMID 1800960, 12930836, 14624363, 15659399].
SLC43A2 controls transport of the chemical L-cysteine [PMID 14624363, 15659399]; L-isoleucine [PMID 12930836, 14624363, 15659399]; L-leucine [PMID 12930836, 14624363, 15659399]; L-methionine [PMID 12930836, 14624363, 15659399]; L-phenylalanine [PMID 11827462, 14624363, 15659399]; L-valine [PMID 12930836, 14624363, 15659399].